Reaction: H2O + Phe-Arg-methylcoumarine amide <-> Phe-Arg + 7-Amino-4-methylcoumarin (SABIO-RK)

Helicobacter pylori: Aminopeptidases (EC 3.4.11), HP_1037 (O25681). Source: Biochemical Characterization of Hypothetical Proteins from Helicobacter pylori (PMID 23825549).
  - Phe-Arg-methylcoumarine amide + H2O => 7-Amino-4-methylcoumarin + Phe-Arg; rate law Michaelis-Menten; pH 4.5, 30 °C; kcat 0.17 ± 0.006667 s^-1, Vmax 1.25e-05 ± 1.5e-06 M s^-1, Km(Phe-Arg-methylcoumarine amide) 0.00743 ± 0.00036 M, kcat/Km(Phe-Arg-methylcoumarine amide) 20 M^-1 s^-1, concentration(Phe-Arg-methylcoumarine amide) 0.001 to 0.02 M, concentration(unknown compound) 1.2e-08 M